Curated chemical-gene interactions, Comparative Toxicogenomics Database
Organism: Homo sapiens

The compound analog results in decreased activity of protein:
- ACHE, CA1, CA2 (PMID 29975450)

The compound results in decreased activity of protein:
- ACHE, CA1, CA2 (PMID 29975450)

The compound binds to protein:
- EIF4E (PMID 27592390)
- HLA-C (PMID 19629158)

The compound analog results in increased activity of protein:
- CASP3 (PMID 15826604)

The compound analog results in increased expression of protein:
- CCNB1 (PMID 15826604)

The compound analog results in increased phosphorylation of protein:
- CDK1 (PMID 15826604)

The compound analog results in increased activity of protein mutant form:
- CFTR (PMID 15722457)

The compound analog results in increased cleavage of protein:
- PARP1 (PMID 15826604)

Interactions in context:
- the compound inhibits the reaction [7-methylguanosine 5'-diphosphate analog binds to EIF4E protein] (PMID 27592390)
- the compound inhibits the reaction [RNA Caps binds to EIF4E protein] (PMID 27592390)
- NAT2 protein affects the metabolism of the compound (PMID 15627487)
- the compound inhibits the reaction [Oxaliplatin results in increased expression of NOTCH1 protein modified form] (PMID 19147571)
- the compound analog binds to and results in decreased activity of NR3C1 protein (PMID 17822897)

Compound: Sulfonamides (MeSH D013449)
